A KEGG ortholog group

## Functional classification
KEGG Orthology (KO) > Brite Hierarchies > Protein families: signaling and cellular processes > GTP-binding proteins
GTP-binding proteins > Small (monomeric) G-proteins > Arf/Sar Family > Arl1/Arl5 [OT]

Name of this ortholog: ADP-ribosylation factor-like protein 5A
KEGG ortholog K07949
Symbol: ARL5A

## Genes in model organisms
Homo sapiens (human): ARL5A
Mus musculus (house mouse): Arl5a
Rattus norvegicus (rat): Arl5a
Danio rerio (zebrafish): arl5a

## References
He H et al. Identification and characterization of nine novel human small GTPases showing variable expressions in liver cancer tissues. Gene Expr 10:231-42 (2002) doi:10.3727/000000002783992406
